7-cyano-7-deazaguanine biosynthesis in Escherichia coli (strain ATCC 8739 / DSM 1576 / NBRC 3972 / NCIMB 8545 / WDCM 00012 / Crooks)

Class: Purine metabolism

Member: 7-cyano-7-deazaguanine synthase, gene queC (EcolC_3188), UniProt B1J004, EC 6.3.4.20
  7-carboxy-7-carbaguanine + NH4(+) + 2 ATP => 7-cyano-7-carbaguanine + 2 AMP + 2 diphosphate + 2 H(+) [RHEA:27982]
  7-carboxy-7-carbaguanine + ATP + H(+) => 7-carboxyadenylyl-7-carbaguanine + diphosphate [RHEA:85175]
  7-carboxyadenylyl-7-carbaguanine + NH4(+) => 7-amido-7-carbaguanine + AMP + 2 H(+) [RHEA:85179]
  7-amido-7-carbaguanine + ATP => 7-iminomethyladenylyl-7-carbaguanine + diphosphate [RHEA:85183]
  7-iminomethyladenylyl-7-carbaguanine => 7-cyano-7-carbaguanine + AMP + H(+) [RHEA:85187]
  Cofactors: Zn(2+)
  Evidence for the pathway: by sequence model
